12-Dehydrotetracycline (cpd02048) in ModelSEED biochemistry

formula C22H22N2O8, charge 0, mass 442.0; SMILES C[NH+](C)[C@@H]1C([O-])=C(C(N)=O)C(=O)[C@@]2(O)C(=O)C3=C(C[C@@H]12)[C@](C)(O)c1cccc(O)c1C3=O; InChIKey DUAVZCXHIINBQU-ILGMQVKHSA-N

Synonyms: (1S,4aS,11S,12aS)-3-carbamoyl-1-(dimethylazaniumyl)-4a,7,11-trihydroxy-11-methyl-4,5,6-trioxo-1,4,4a,5,6,11,12,12a-octahydrotetracen-2-olate; (4S,4aS,6S,12aS)-4-dimethylamino-3,6,10,12a-tetrahydroxy-6-methyl-1,11,12-trioxo-1,4,4a,5,6,11,12,12a-octahydrotetracene-2-carboxamide; 1-dimethylamino-2,4alpha,7,11-tetrahydroxy-11-methyl-4,5,6-trioxo- 4alpha,11,12,12alpha-tetrahydro-1H-tetracene-3-carboxamide; 5a,11a-Dehydrotetracycline; 5a,11a-dehydrotetracycline

KEGG C03206; MetaCyc 12-DEHYDROTETRACYCLINE; ChEBI 57522

Formed in:
- NADPH + O2 + H+ + Anhydrotetracycline => H2O + NADP + 12-Dehydrotetracycline (rxn02851, EC 1.14.13.38)
- Oxytetracycline => H2O + 12-Dehydrotetracycline (rxn03759)
- H+ + Tetracycline + oxidized coenzyme F420-(gamma-L-Glu)(n) <=> 12-Dehydrotetracycline + reduced coenzyme F420-(gamma-L-Glu)(n) (rxn52948)
Consumed in:
- NADPH + H+ + 12-Dehydrotetracycline <=> NADP + Tetracycline (rxn03758)
- 12-Dehydrotetracycline => 5a,11a-Dehydrooxytetracycline (rxn16060)
- 12-Dehydrotetracycline + Reduced-Factor-F420 <=> Tetracycline + Oxidized-Factor-F420 (rxn41977, EC 1.3.98.4)
- NADPH + O2 + H+ + 12-Dehydrotetracycline => H2O + NADP + 5a,11a-Dehydrooxytetracycline (rxn44542, EC 1.14.13.234)